# CCL8
Type: peptide

Targets:
- CCR1 [CCR1] (agonist, non-selective; human)
- CCR2 [CCR2] (agonist, full agonist; pIC50 8.6; human; PMID 12554737)
- CCR3 [CCR3] (agonist, full agonist, non-selective; human)
- CCR5 [CCR5] (agonist, full agonist; pKi 9.3; human; PMID 9790730)
- CCR8 [CCR8] (agonist; human)